Kinetic measurements of one enzymatic reaction
Homo sapiens: flavin-containing monooxygenase (EC 1.14.13.8), FMO3 (P31513). Source: Identification and functional analysis of common human flavin-containing monooxygenase 3 genetic variants (PMID 17050781).
  forward direction; tissue liver
  forward direction; tissue liver; rate law Michaelis-Menten; recombinant; pH 8.5; Km(Trimethylamine) 2.09e-05 ± 4.8e-06 M, concentration(unknown compound) 0.04 to 0.5 mg/ml, kcat 0.5617 ± 0.03667 s^-1, concentration(Trimethylamine) 5e-06 to 0.0012 M, concentration(NADPH) 0.0001 M, kcat/Km(Trimethylamine) 2.683e+04 M^-1 s^-1
Homo sapiens: flavin-containing monooxygenase (EC 1.14.13.8), FMO3 (P31513). Source: Functional characterization of genetic variants of human FMO3 associated with trimethylaminuria (PMID 17531949).
  forward direction; rate law Michaelis-Menten; recombinant; pH 7.4, 37 °C; concentration(Trimethylamine) 1e-05 to 0.0015 M, concentration(NADPH) 0.0005 M, Km(Trimethylamine) 3.1e-05 ± 3e-06 M, kcat 0.3833 ± 0.01667 s^-1
  forward direction
Sus scrofa: flavin-containing monooxygenase (EC 1.14.13.8), FMO1 (P16549). Source: The liver microsomal FAD-containing monooxygenase. Spectral characterization and kinetic studies (PMID 36396).
  forward direction; tissue liver; rate law Sequential ordered Ter Bi; pH 7.4, 37 °C; Km(O2) 2.49e-05 M, concentration(Trimethylamine) 0 to 0.03 M, Km(Trimethylamine) 0.0042 M, concentration(O2) 2.8e-05 to 0.0002 M, Km(NADPH) 6.5e-06 M, concentration(NADPH) 6e-06 to 0.00025 M, kcat 0.55 s^-1, concentration(unknown compound) 0.07 mg/ml, Ki(NADPH) 8.67e-06 M

Reaction: H+ + NADPH + O2 + Trimethylamine <-> H2O + NADP+ + Trimethylamine N-oxide (SABIO-RK)